# CDK16 (cyclin dependent kinase 16)

Organism: Homo sapiens
Source: PhosphoSitePlus kinase-substrate dataset
Notation: residue and position, then seven residues on each side, with modifiable residues in lower case

Substrates (4):
- PRC1 (protein regulator of cytokinesis 1): T481 RrGLAPNtPGkARkL (in vivo and in vitro)
- PRKAR1A (protein kinase cAMP-dependent type I regulatory subunit alpha): S83 DsREDEIsPPPPNPV (in vivo and in vitro)
- CCNY (cyclin Y): S336 NLtLPRWsPAIIS__ (in vivo)
- CDKN1B (cyclin dependent kinase inhibitor 1B): S10 NVRVSNGsPsLErMD (in vivo and in vitro)
